thioredoxin 2
KEGG ortholog K03672
Symbol: trxC
EC: 1.8.1.8

Functional classification
- KEGG Orthology (KO) > Brite Hierarchies > Protein families: genetic information processing > Chaperones and folding catalysts
- Enzymes > 1. Oxidoreductases > 1.8  Acting on a sulfur group of donors > 1.8.1  With NAD+ or NADP+ as acceptor > 1.8.1.8  protein-disulfide reductase
- Chaperones and folding catalysts > Protein folding catalysts > Protein disulfide isomerase

Genes in model organisms
- Escherichia coli K-12 MG1655: trxC

Cross-references
- COG: COG0526
- GO: 0030508

References
- Miranda-Vizuete A et al. Cloning, expression, and characterization of a novel Escherichia coli thioredoxin. J Biol Chem 272:30841-7 (1997) PMID:9388228
